# PHF1
Organism: Homo sapiens
Identifier: O43189
Protein name: PHD finger protein 1

Regulation collected from pathway and interaction resources:
1. FOXP3 (Forkhead box protein P3) regulates transcription of PHF1 [HTRIdb; PMID 20554955]
2. Binding partners, no direction known: EZH2 [BioGRID, HINT, HPRD, InnateDB, IntAct, Lit-BM-17, SPIKE; PMID 11571280, 23142980, 26496610, 33961781, 34591612, 24457600, 18285464, 18385154, 23273982, 27705803, 16189514]; H3-4 [HINT, Lit-BM-17; PMID 23273982, 32869745]; H3C3 [BioGRID, HINT; PMID 21167174, 23273982, 29846670, 32869745]; HSD17B14 [HuRI, IntAct; PMID 25416956, 31515488, 32296183]; KIAA0408 [HuRI, IntAct; PMID 32296183]; NAB2 [HuRI, IntAct; PMID 25416956, 31515488, 32296183]; PRR20D [HuRI, IntAct; PMID 32296183]; RBPMS [HPRD, HuRI, IntAct, SPIKE; PMID 16189514, 25416956, 16713569]; THAP1 [HPRD, HuRI, IntAct, SPIKE; PMID 16189514, 32296183, 16713569]; TRIM23 [InnateDB, IntAct; PMID 25416956, 31515488]; ZBTB10 [HINT, HuRI; PMID 33961781]

Intercellular roles and location: intracellular